Tap1 (MGI:MGI:98483)
Organism: Mus musculus
Type: Gene Ontology causal activity model

Annotated activities:
- Tap1 has MHC class I protein binding; input H2-D1 [physical interaction: PMID 14735325]
- Tap1 acts causally upstream of or within defense response [mutant phenotype: PMID 1473153]
Other statements:
- Tap1 (located in mitochondrion) [high throughput direct assay: PMID 18614015]